Caption: Schematic diagram of primary and secondary metabolism pathways (terpenoid biosynthesis) activated in the HW. The pathways with pink boxes represent the primary metabolic pathway. UXE: UDP-arabinose 4-epimerase. GN1_2_3: glucan endo-1,3-beta-glucosidase 1/2/3, AMY, amyA. malS: alpha-amylase. MAS: momilactone-A synthase.
Paper: Integrated Transcriptomic, Metabolomic, and Physiological Analyses Reveal New Insights into Fragrance Formation in the Heartwood of Phoebe hui. Hanbo Yang, et al. Int J Mol Sci. 2022 Nov;23(22):14044. PMC9698381, F5
Pathway figure: Integrated Transcriptomic, Metabolomic, and Physiological Analyses Reveal New Insights into Fragrance Formation in the Heartwood of Phoebe hui
